methylone
Homo sapiens, Comparative Toxicogenomics Database, MeSH C400939

Interactions in context:
- methylone inhibits the reaction [gamma-Aminobutyric Acid results in increased activity of [GABRA1 protein co-treated with GABBR2 protein co-treated with GABRG2 protein]] (PMID 21729720)

Effects on cell and tissue processes:
- methylone results in increased cell death, in Hep G2 Cells (PMID 28645576)
- methylone results in decreased cellular metabolic process, in Neurons, Cell Line, Tumor (PMID 33609514)
- verlukast promotes the reaction [methylone results in decreased cellular metabolic process], in Neurons, Cell Line, Tumor (PMID 33609514)
- zosuquidar trihydrochloride promotes the reaction [methylone results in decreased cellular metabolic process], in Neurons, Cell Line, Tumor (PMID 33609514)
- methylone affects glutathione metabolic process, in Neurons, Cell Line, Tumor, Intracellular Space (PMID 33609514)
- methylone affects glutathione metabolic process, in Neurons, Cell Line, Tumor, Extracellular Fluid (PMID 33609514)
- [methylone affects glutathione metabolic process] which results in decreased abundance of Glutathione, in Neurons, Cell Line, Tumor, Intracellular Space (PMID 33609514)
- [methylone affects glutathione metabolic process] which results in increased abundance of Glutathione, in Neurons, Cell Line, Tumor, Extracellular Fluid (PMID 33609514)
